EC 5.99.1.1: thiocyanate isomerase (BRENDA)
Reaction: Benzyl isothiocyanate = Benzyl thiocyanate
Class: Isomerases > Other isomerases > Sole sub-subclass for isomerases that do not belong in the other subclasses
Synonyms: isomerase, thiocyanate, isothiocyanic isomerase

Virtanen A.I. On enzymic and chemical reactions in crushed plants (1962), Arch. Biochem. Biophys., Suppl 1, 200-208.
Organisms: Lepidium sativum
Natural substrates and products: Benzyl isothiocyanate -> ?
Substrates and products: Benzyl isothiocyanate -> Benzyl thiocyanate
Source tissue: seed
Temperature range: 2-37 °C (activity decreases when the temperature rises from 2°C to 37°C)